EC 1.4.3.3: D-amino-acid oxidase (BRENDA) (part 6 of 19)
Reaction: a D-amino acid + H2O + O2 = a 2-oxo carboxylate + NH3 + H2O2

Cofactors:
- FAD; [Candida] boidinii, Rhodotorula toruloides, Trigonopsis variabilis, Sus scrofa, Candida parapsilosis, Fusarium oxysporum, Acrostalagmus luteoalbus, Gallus gallus, Rattus norvegicus, Homo sapiens, Komagataella pastoris, Glutamicibacter protophormiae, Mus musculus, Danio rerio, Caenorhabditis elegans, Xenopus laevis, Schizosaccharomyces pombe, uncultured bacterium, Rubrobacter xylanophilus, Rasamsonia emersonii [Yurimoto 2001, Molla 2000, Pollegioni 2000, Pollegioni 1993a, Tishkov 2005, Slavica 2005, Dib 2007, Dib 2006, Caldinelli 2006, Tanaka 2007, Verrall 2007, Hashimoto 2007, Corvin 2007a, Pernot 2008, Halvey 2007, Tan 2007, Geueke 2007, Kawazoe 2007a, Sparey 2008, Kim 2008, Wang 2008a, Wang 2008b, Hashimoto 2008, Adage 2008, Chen 2007]
- FAD; further papers [Fang 2008, Sacchi 2008, Kuan 2008, Ferraris 2008, Yoshikawa 2008, Madeira 2008, Dib 2008, Nguyen 2009, Mueller 2010, Katane 2010a, Zain 2010, Katane 2010b, Konno 2010, Chung 2010, Saam 2010, Wong 2010, Sacchi 2012, Komarova 2012, Raje 2013, Soma 2013, Kopf 2011, Frattini 2011, Hondo 2013, Gisby 2012, Hou 2013]
- FAD; further papers [Pollegioni 2011, Ou 2015, Takahashi 2014, Hin 2016, Sasabe 2014, Hopkins 2013, Hin 2015, Liu 2017, Rachadech 2020, Shimekake 2019]
- FAD (1 FAD per monomer of MW 38000-39000); Rhodotorula toruloides, Sus scrofa, Trigonopsis variabilis [Simonetta 1989, Tu 1973, Ju 1998, Pollegioni 1993b]
- FAD (DAAO is a flavoprotein, the cofactor is loosely bound); Homo sapiens [Romano 2009]
- FAD (FAD molecule is tightly bound to each 40000 Da subunit); Rhodotorula toruloides [Pollegioni 2003]
- FAD (FAD-containing flavoenzyme); Rhodotorula toruloides [Rosini 2008]
- FAD (FAD-dependent enzyme); Rhodotorula toruloides [Caligiuri 2008]
- FAD (FAD-dependent flavoenzyme); Chlorella vulgaris, Trigonopsis variabilis, [Candida] boidinii, Rhodotorula toruloides, Mus musculus, Cyprinus carpio, Sus scrofa, Homo sapiens, Rattus norvegicus [Pollegioni 2007a]
- FAD (Kd value 0.008 mM for FAD-apoprotein complex. Benzoate binding favors a protein conformation with a higher affinity for the cofactor FAD); Homo sapiens [Murtas 2017]
- FAD (added FAD does not stabilize DAO at and below 35°C, but it contributes up to 3.6fold extra stability to the enzyme activity at temperatures higher than 35°C); Trigonopsis variabilis [Nahalka 2008]
- FAD (bound in an elongated conformation in the core of the enzyme); Rhodotorula toruloides [Pollegioni 2002]
- FAD (contains a molecule of noncovalently bound FAD per subunit); [Candida] boidinii [Pollegioni 2008]
- FAD (contains non-covalently bound FAD); Trigonopsis variabilis [Arroyo 2007]
- FAD (contains one molecule of noncovalently bound FAD per subunit); Trigonopsis variabilis, Rubrobacter xylanophilus, Mycobacterium leprae, Glutamicibacter protophormiae, Fusarium solani, Rhodotorula toruloides [Pollegioni 2008]
- FAD (dependent); Trigonopsis variabilis, Rhodotorula toruloides, Sus scrofa, Homo sapiens [Khoronenkova 2008a, Pollegioni 2007b]
- FAD (dependent on); Homo sapiens, Sus scrofa, Trigonopsis variabilis, Rhodotorula toruloides, Zea mays [Khoronenkova 2008b, Gholizadeh 2009]
- FAD (dependent, dissociation of FAD is a main contributor to the loss of activity); Trigonopsis variabilis [Nidetzky 2007]
- FAD (flavoenzyme); Rhodotorula toruloides, Mus musculus, Homo sapiens, Sus scrofa [Rosini 2009, Abou El-Magd 2009, Verrall 2009, Wirgenes 2009]
- FAD (flavoenzyme, weak interaction with the flavin cofactor in the free form,the cofactor binding is significantly tighter in the presence of an active site ligand. hDAAO exists as an equilibrium of holo- and apoprotein forms in solution); Homo sapiens [Caldinelli 2009]
- FAD (flavoprotein); Sus scrofa, Rhodotorula toruloides, Candida tropicalis, Trigonopsis variabilis, Chlorella vulgaris, Homo sapiens [Bright 1975, Dixon 1965a, Simonetta 1989, Pollegioni 1992, Yoshizawa 1986, Berg 1976, Pistorius 1977, Kubicek-Pranz 1985, Bergmeyer 1974, Tu 1973, Simonetta 1987, Setoyama 2002, Pilone 2000, Boselli 2007, Kawazoe 2007b]
- FAD (human enzyme weakly binds FAD and shows a significantly slower rate of flavin reduction compared to porcine enzyme); Homo sapiens [Kawazoe 2006]
- FAD (mutant enzyme DELTASer308-Lys321 retains the binding of the FAD coenzyme, binding of mutant apoenzyme is weaker than that of wild-type apoenzyme to FAD); Rhodotorula toruloides [Piubelli 2002]
- FAD (the apoprotein form of hDAAO binds the substrate D-serine, this interaction increases FAD binding thus increasing the amount of active holoenzyme in solution, binding analysis of FAD, overview); Homo sapiens [Caldinelli 2010]
- FAD (the enzyme contains one molecule of non-covalently bound FAD per protein monomer, which can be easily isolated from the apoprotein by dialysis in the presence of 1 M KBr); Homo sapiens [Molla 2006]
- FAD (tightly bound); Trigonopsis variabilis, Rhodotorula toruloides [Berg 1976, Simonetta 1987]
- flavin (flavoenzyme); Sus scrofa, Homo sapiens, Rattus norvegicus, Mus musculus [Mora 2009, Ono 2009, Zhao 2009a, Tojo 2009]
- flavin (the mutant enzyme M213R has a more polar microenvironment surrounding the flavin coenzyme); Rhodotorula toruloides [Sacchi 2002]

Metals and ions:
- divalent ions and nucleotides do not affect enzyme function; Homo sapiens [Murtas 2017]
- Cu2+; uncultured bacterium [Ou 2015]
- Fe 2 identical subunits, each carrying probably 1 molecule of iron; Trigonopsis variabilis [Szwajcer 1985]
- Fe2+; uncultured bacterium [Ou 2015]
- Mn2+; uncultured bacterium [Ou 2015]

Activators (+):
- L5/L6 spinal nerve ligation in the lumbar spinal cord increases the enzyme activity with an increase in neuropathic pain, mechanical allodynia; Rattus norvegicus [Zhao 2009a]
- activity of the DAAO after incubation in water-insoluble ionic liquids is higher than in water-soluble ones; Trigonopsis variabilis [Lutz-Wahl 2006]
- exogenous FAD (0.01 to 1 mM) added to assay or protein storage buffers does not enhance the catalytic activity of native and recombinant DAO; Trigonopsis variabilis [Dib 2007]
- mean DAAOactivity is 2fold higher in the schizophrenia patients group compared with the control group; Homo sapiens [Madeira 2008]
- no significant change in the protein expression of DAO is observed after administration of morphine for 30 days in the diencephalon, midbrain, pons medulla, and cerebellum; Rattus norvegicus [Yoshikawa 2008]
- the activity in the crude extract is not increased when external FAD is added; Glutamicibacter protophormiae [Geueke 2007]
- the enzyme activity is increased in schizophrenia; Homo sapiens [Verrall 2009]
- (+)-5-methyl-10,11-dihydro-5H-dibenzo[a,d]cyclohepten-5,10-imine (MK-801, a dose-dependent elevation in the expression of DAO mRNA is observed in most brain areas 4 h after the administration (1.6 mg/kg)); Rattus norvegicus [Hashimoto 2007]
- 2,3-Butanedione (115% activity at 10 mM); Rubrobacter xylanophilus [Takahashi 2014]
- D-amino acid oxidase activator (i.e. DAOA or G72, the gene encoding the activator is located on chromosome 13q32-34); Homo sapiens [Habl 2009]
- D-malate (107% activity at 10 mM); Rubrobacter xylanophilus [Takahashi 2014]
- DAO activator (DAOA, formerly G72); Homo sapiens [Corvin 2007a]
- G72 protein; Homo sapiens [Kawazoe 2007b]
- iodoacetate (112% activity at 10 mM); Rubrobacter xylanophilus [Takahashi 2014]
- morphine (the chronic treatment with morphine produces a slight but significant enhancement in the levels of DAO mRNA in the forebrain regions, the levels increases by 24%-102% in the striatum (87% increase), hippocampus (102%), and cortex (24%)); Rattus norvegicus [Yoshikawa 2008]
- pLG72 (i.e. DAOA or D-amino acid oxidase activator, interacts with and activates the enzyme); Rattus norvegicus [Williams 2009]
- pLG72 (i.e. DAOA or D-amino acid oxidase activator, interacts with and activates the enzyme, genotyping in healthy persons and schizophrenia patients, overview); Homo sapiens [Williams 2009]

References:
[Bright 1975] Bright, H.J.; Porter, D.J.T. Flavoprotein oxidases (1975), The Enzymes, 3rd Ed. (Boyer, P. D. , ed. ), 12, 421-505.
[Sacchi 2002] Sacchi, S.; Lorenzi, S.; Molla, G.; Pilone, M.S.; Rossetti, C.; Pollegioni, L. Engineering the substrate specificity of D-amino-acid oxidase (2002), J. Biol. Chem., 277, 27510-27516.
[Dixon 1965a] Dixon, M.; Kleppe, K. D-Amino acid oxidase I. Dissociation and recombination of the holoenzyme (1965), Biochim. Biophys. Acta, 96, 357-367.
[Simonetta 1989] Simonetta, M.P.; Pollegioni, L.; Casalin, P.; Curti, B.; Ronchi, S. Properties of D-amino-acid oxidase from Rhodotorula gracilis (1989), Eur. J. Biochem., 180, 199-204.
[Pollegioni 1992] Pollegioni, L.; Falbo, A.; Pilone, M.S. Specificity and kinetics of Rhodotorula gracilis D-amino acid oxidase (1992), Biochim. Biophys. Acta, 1120, 11-16.
[Yoshizawa 1986] Yoshizawa, M.; Ueda, M.; Mozaffar, S.; Tanaka, A. Some properties of peroxisome-associated D-amino acid oxidase from Candida tropicalis (1986), Agric. Biol. Chem., 50, 2637-2638.
[Berg 1976] Berg, C.P.; Rodden, F.A. Purification of D-amino oxidase from Trigonopsis variabilis (1976), Anal. Biochem., 71, 214-222.
[Pistorius 1977] Pistorius, E.K.; Voss, H. A D-amino acid oxidase from Chlorella vulgaris (1977), Biochim. Biophys. Acta, 481, 395-406.
[Szwajcer 1985] Szwajcer, E.; Mosbach, K. Isolation and partial characterization of a D-amino acid oxidase active against cephalosporin. c from the yeast Trigonopsis variabilis (1985), Biotechnol. Lett., 7, 1-7.
[Kubicek-Pranz 1985] Kubicek-Pranz, E.M.; Röhr, M. D-amino acid oxidase from the yeast Trigonopsis variabilis (1985), J. Appl. Biochem., 7, 104-113.
[Bergmeyer 1974] Bergmeyer, H.U. D-Aminosäure-Oxydase (1974), Methods Enzym. Anal. , 3rd Ed. (Bergmeyer, H. U. , ed. ), 1, 460-461.
[Tu 1973] Tu, S.C.; Edelstein, S.J.; McCormick, D.B. A modified purification method and properties of pure porcine D-amino acid oxidase (1973), Arch. Biochem. Biophys., 159, 889-896.
[Simonetta 1987] Simonetta, M.P.; Vanoni, M.A.; Casalin, P. Purification and properties of D-amino-acid oxidase, an inducible flavoenzyme from Rhodotorula gracilis (1987), Biochim. Biophys. Acta, 914, 136-142.
[Yurimoto 2001] Yurimoto, H.; Hasegawa, T.; Sakai, Y.; Kato, N.; Biosci. Biotechnol. Biochem. 65, 627-633 (2001) Characterization and high-level production of D-amino acid oxidase in Candida boidinii
[Setoyama 2002] Setoyama, C.; Nishina,Y.; Tamaoki, H.; Mizutani, H.; Miyahara, I.; Hirotsu, K.; Shiga, K.; Miura, R. Effects of hydrogen bond in association with flavin and substrate in flavoenzyme D-amino acid oxidase. The catalytic and structural roles of gly313 and thr317 (2002), J. Biochem., 131, 59-69.
[Molla 2000] Molla, G.; Porrini, D.; Job, V.; Motteran, L.; Vegezzi, C.; Campaner, S.; Pilone, M.S.; Pollegioni, L. Role of arginine 285 in the active site of Rhodotorula gracilis D-amino acid oxidase. A site-directed mutagenesis study (2000), J. Biol. Chem., 275, 24715-24721.
[Ju 1998] Ju, S.S.; Lin, L.L.; Wang, W.C.; Hsu, W.H. A conserved aspartate is essential for FAD binding and catalysis in the D-amino acid oxidase from Trigonopsis variabilis (1998), FEBS Lett., 436, 119-122.
[Pollegioni 2000] Pollegioni, L.; Porrini, D.; Molla, G.; Pilone, M.S. Redox potentials and their pH dependence of D-amino-acid oxidase of Rhodotorula gracilis and Trigonopsis variabilis (2000), Eur. J. Biochem., 267, 6624-6632.
[Pollegioni 1993a] Pollegioni, L.; Langkau, B.; Tischer, W.; Ghisla, S.; Pilone, M.S. Kinetic mechanism of D-amino acid oxidases from Rhodotorula gracilis and Trigonopsis variabilis (1993), J. Biol. Chem., 268, 13850-13857.
[Pilone 2000] Pilone, M.S. D-Amino acid oxidase: new findings (2000), Cell. Mol. Life Sci., 57, 1732-1747.
[Pollegioni 1993b] Pollegioni, L.; Buto, S.; Tischer, W.; Ghisla, S.; Pilone, M.S. Characterization of D-amino acid oxidase from Trigonopsis variabilis (1993), Biochem. Mol. Biol. Int., 31, 709-717.
[Tishkov 2005] Tishkov, V.I.; Khoronenkova, S.V. D-Amino acid oxidase: structure, catalytic mechanism, and practical application (2005), Biochemistry, 70, 40-54.
[Piubelli 2002] Piubelli, L.; Caldinelli, L.; Molla, G.; Pilone, M.S.; Pollegioni, L. Conversion of the dimeric D-amino acid oxidase from Rhodotorula gracilis to a monomeric form. A rational mutagenesis approach (2002), FEBS Lett., 526, 43-48.
[Pollegioni 2002] Pollegioni, L.; Diederichs, K.; Molla, G.; Umhau, S.; Welte, W.; Ghisla, S.; Pilone, M.S. Yeast D-amino acid oxidase: structural basis of its catalytic properties (2002), J. Mol. Biol., 324, 535-546.
[Pollegioni 2003] Pollegioni, L.; Iametti, S.; Fessas, D.; Caldinelli, L.; Piubelli, L.; Barbiroli, A.; Pilone, M.S.; Bonomi, F. Contribution of the dimeric state to the thermal stability of the flavoprotein D-amino acid oxidase (2003), Protein Sci., 12, 1018-1029.
[Slavica 2005] Slavica, A.; Dib, I.; Nidetzky, B. Single-site oxidation, cysteine 108 to cysteine sulfinic acid, in D-amino acid oxidase from Trigonopsis variabilis and its structural and functional consequences (2005), Appl. Environ. Microbiol., 71, 8061-8068.
[Dib 2007] Dib, I.; Stanzer, D.; Nidetzky, B. Trigonopsis variabilis D-amino aacid oxidase: control of protein quality and opportunities for biocatalysis through production in Escherichia coli (2007), Appl. Environ. Microbiol., 73, 331-333.
[Dib 2006] Dib, I.; Slavica, A.; Riethorst, W.; Nidetzky, B. Thermal inactivation of D-amino acid oxidase from Trigonopsis variabilis occurs via three parallel paths of irreversible denaturation (2006), Biotechnol. Bioeng., 94, 645-654.
[Caldinelli 2006] Caldinelli, L.; Molla, G.; Pilone, M.S.; Pollegioni, L. Tryptophan 243 affects interprotein contacts, cofactor binding and stability in D-amino acid oxidase from Rhodotorula gracilis (2006), FEBS J., 273, 504-512.
[Molla 2006] Molla, G.; Sacchi, S.; Bernasconi, M.; Pilone, M.S.; Fukui, K.; Polegioni, L. Characterization of human D-amino acid oxidase (2006), FEBS Lett., 580, 2358-2364.
[Lutz-Wahl 2006] Lutz-Wahl, S.; Trost, E.M.; Wagner, B.; Manns, A.; Fischer, L. Performance of D-amino acid oxidase in presence of ionic liquids (2006), J. Biotechnol., 124, 163-171.
[Kawazoe 2006] Kawazoe, T.; Tsuge, H.; Pilone, M.S.; Fukui, K. Crystal structure of human D-amino acid oxidase: context-dependent variability of the backbone conformation of the VAAGL hydrophobic stretch located at the si-face of the flavin ring (2006), Protein Sci., 15, 2708-2717.
[Tanaka 2007] Tanaka, H.; Yamamoto, A.; Ishida, T.; Horiike, K. Simultaneous measurement of D-serine dehydratase and d-amino acid oxidase activities by the detection of 2-oxo-acid formation with reverse-phase high-performance liquid chromatography (2007), Anal. Biochem., 362, 83-88.
[Verrall 2007] Verrall, L.; Walker, M.; Rawlings, N.; Benzel, I.; Kew, J.N.; Harrison, P.J.; Burnet, P.W. D-Amino acid oxidase and serine racemase in human brain: normal distribution and altered expression in schizophrenia (2007), Eur. J. Neurosci., 26, 1657-1669.
[Hashimoto 2007] Hashimoto, A.; Yoshikawa, M.; Andoh, H.; Yano, H.; Matsumoto, H.; Kawaguchi, M.; Oka, T.; Kobayashi, H. Effects of MK-801 on the expression of serine racemase and D-amino acid oxidase mRNAs and on the D-serine levels in rat brain (2007), Eur. J. Pharmacol., 555, 17-22.
[Corvin 2007a] Corvin, A.; McGhee, K.A.; Murphy, K.; Donohoe, G.; Nangle, J.M.; Schwaiger, S.; Kenny, N.; Clarke, S.; Meagher, D.; Quinn, J.; Scully, P.; Baldwin, P.; Browne, D.; Walsh, C.; Waddington, J.L.; Morris, D.W.; Gill, M. Evidence for association and epistasis at the DAOA/G30 and D-amino acid oxidase loci in an Irish schizophrenia sample (2007), Am. J. Med. Genet. B Neuropsychiatr. Genet., 144B, 949-953.
[Khoronenkova 2008a] Khoronenkova, S.V.; Tishkov, V.I. High-throughput screening assay for D-amino acid oxidase (2008), Anal. Biochem., 374, 405-410.
[Pernot 2008] Pernot, P.; Mothet, J.P.; Schuvailo, O.; Soldatkin, A.; Pollegioni, L.; Pilone, M.; Adeline, M.T.; Cespuglio, R.; Marinesco, S. Characterization of a yeast D-amino acid oxidase microbiosensor for D-serine detection in the central nervous system (2008), Anal. Chem., 80, 1589-1597.
[Halvey 2007] Halvey, P.J.; Hansen, J.M.; Johnson, J.M.; Go, Y.M.; Samali, A.; Jones, D.P. Selective oxidative stress in cell nuclei by nuclear-targeted D-amino acid oxidase (2007), Antioxid. Redox Signal., 9, 807-816.
[Tan 2007] Tan, Q.; Song, Q.; Zhang, Y.; Wei, D. Characterization and application of D-amino acid oxidase and catalase within permeabilized Pichia pastoris cells in bioconversions (2007), Appl. Biochem. Biotechnol., 136, 279-289.
[Geueke 2007] Geueke, B.; Weckbecker, A.; Hummel, W. Overproduction and characterization of a recombinant D-amino acid oxidase from Arthrobacter protophormiae (2007), Appl. Microbiol. Biotechnol., 74, 1240-1247.
[Pollegioni 2008] Pollegioni, L.; Molla, G.; Sacchi, S.; Rosini, E.; Verga, R.; Pilone, M.S. Properties and applications of microbial D-amino acid oxidases: current state and perspectives (2008), Appl. Microbiol. Biotechnol., 78, 1-16.
[Kawazoe 2007a] Kawazoe, T.; Tsuge, H.; Imagawa, T.; Aki, K.; Kuramitsu, S.; Fukui, K. Structural basis of D-DOPA oxidation by D-amino acid oxidase: altersodiumtive pathway for dopamine biosynthesis (2007), Biochem. Biophys. Res. Commun., 355, 385-391.
[Nidetzky 2007] Nidetzky, B. Stability and stabilization of D-amino acid oxidase from the yeast Trigonopsis variabilis (2007), Biochem. Soc. Trans., 35, 1588-1592.
[Arroyo 2007] Arroyo, M.; Menendez, M.; Garcia, J.L.; Campillo, N.; Hormigo, D.; De la Mata, I.; Castillon, M.P.; Acebal, C. The role of cofactor binding in tryptophan accessibility and conformational stability of His-tagged D-amino acid oxidase from Trigonopsis variabilis (2007), Biochim. Biophys. Acta, 1774, 556-565.
[Boselli 2007] Boselli, A.; Piubelli, L.; Molla, G.; Pilone, M.S.; Pollegioni, L.; Sacchi, S. Investigating the role of active site residues of Rhodotorula gracilis D-amino acid oxidase on its substrate specificity (2007), Biochimie, 89, 360-368.
[Sparey 2008] Sparey, T.; Abeywickrema, P.; Almond, S.; Brandon, N.; Byrne, N.; Campbell, A.; Hutson, P.H.; Jacobson, M.; Jones, B.; Munshi, S.; Pascarella, D.; Pike, A.; Prasad, G.S.; Sachs, N.; Sakatis, M.; Sardana, V.; Venkatraman, S.; Young, M.B. The discovery of fused pyrrole carboxylic acids as novel, potent D-amino acid oxidase (DAO) inhibitors (2008), Bioorg. Med. Chem. Lett., 18, 3386-3391.
[Nahalka 2008] Nahalka, J.; Dib, I.; Nidetzky, B. Encapsulation of Trigonopsis variabilis D-amino acid oxidase and fast comparison of the operational stabilities of free and immobilized preparations of the enzyme (2008), Biotechnol. Bioeng., 99, 251-260.
[Kim 2008] Kim, S.; Kim, N.; Shin, C.; Kim, C. Optimization of culture condition for the production of D-amino acid oxidase in a recombinant Escherichia coli (2008), Biotechnol. Bioprocess Eng., 13, 144-149.
[Wang 2008a] Wang, S.J.; Yu, C.Y.; Lee, C.K.; Chern, M.K.; Kuan, I.C. Subunit fusion of two yeast D-amino acid oxidases enhances their thermostability and resistance to H2O2 (2008), Biotechnol. Lett., 30, 1415-1422.
[Wang 2008b] Wang, S.J.; Yu, C.Y.; Kuan, I.C. Stabilization of native and double D-amino acid oxidases from Rhodosporidium toruloides and Trigonopsis variabilis by immobilization on streptavidin-coated magnetic beads (2008), Biotechnol. Lett., 30, 1973-1981.
[Pollegioni 2007a] Pollegioni, L.; Piubelli, L.; Sacchi, S.; Pilone, M.S.; Molla, G. Physiological functions of D-amino acid oxidases: from yeast to humans (2007), Cell. Mol. Life Sci., 64, 1373-1394.
[Kawazoe 2007b] Kawazoe, T.; Park, H.K.; Iwana, S.; Tsuge, H.; Fukui, K. Human D-amino acid oxidase: an update and review (2007), Chem. Rec., 7, 305-315.
[Pollegioni 2007b] Pollegioni, L.; Sacchi, S.; Caldinelli, L.; Boselli, A.; Pilone, M.S.; Piubelli, L.; Molla, G. Engineering the properties of D-amino acid oxidases by a rational and a directed evolution approach (2007), Curr. Protein Pept. Sci., 8, 600-618.
[Hashimoto 2008] Hashimoto, A.; Konno, R.; Yano, H.; Yoshikawa, M.; Tamaki, R.; Matsumoto, H.; Kobayashi, H. Mice lacking D-amino acid oxidase activity exhibit marked reduction of methamphetamine-induced stereotypy (2008), Eur. J. Pharmacol., 586, 221-225.
[Adage 2008] Adage, T.; Trillat, A.C.; Quattropani, A.; Perrin, D.; Cavarec, L.; Shaw, J.; Guerassimenko, O.; Giachetti, C.; Greco, B.; Chumakov, I.; Halazy, S.; Roach, A.; Zaratin, P. In vitro and in vivo pharmacological profile of AS057278, a selective D-amino acid oxidase inhibitor with potential anti-psychotic properties (2008), Eur. Neuropsychopharmacol., 18, 200-214.
[Chen 2007] Chen, Y.; Chen, W.; Wang, Y.; Huang, M.; Chern, M. Spatiotemporal expression of zebrafish D-amino acid oxidase during early embryogenesis (2007), Fish Physiol. Biochem., 33, 73-80.
[Fang 2008] Fang, J.; Deng, D.; Nakamura, H.; Akuta, T.; Qin, H.; Iyer, A.K.; Greish, K.; Maeda, H. Oxystress inducing antitumor therapeutics via tumor-targeted delivery of PEG-conjugated D-amino acid oxidase (2008), Int. J. Cancer, 122, 1135-1144.
[Sacchi 2008] Sacchi, S.; Bernasconi, M.; Martineau, M.; Mothet, J.P.; Ruzzene, M.; Pilone, M.S.; Pollegioni, L.; Molla, G. pLG72 modulates intracellular D-serine levels through its interaction with D-amino acid oxidase: Effect on schizophrenia susceptibility (2008), J. Biol. Chem., 283, 22244-22256.
[Kuan 2008] Kuan, I.; Liao, R.; Hsieh, H.; Chen, K.; Yu, C. Properties of Rhodotorula gracilis D-amino acid oxidase immobilized on magnetic beads through His-tag (2008), J. Biosci. Bioeng., 105, 110-115.
[Rosini 2008] Rosini, E.; Molla, G.; Rossetti, C.; Pilone, M.S.; Pollegioni, L.; Sacchi, S. A biosensor for all D-amino acids using evolved D-amino acid oxidase (2008), J. Biotechnol., 135, 377-384.
[Ferraris 2008] Ferraris, D.; Duvall, B.; Ko, Y.S.; Thomas, A.G.; Rojas, C.; Majer, P.; Hashimoto, K.; Tsukamoto, T. Synthesis and biological evaluation of D-amino acid oxidase inhibitors (2008), J. Med. Chem., 51, 3357-3359.
[Caligiuri 2008] Caligiuri, A.; DArrigo, P.; Rosini, E.; Pedrocchi-Fantoni, G.; Tessaro, D.; Molla, G.; Servi, S.; Pollegioni, L. Activity of yeast D-amino acid oxidase on aromatic unnatural amino acids (2008), J. Mol. Catal. B, 50, 93-98.
[Yoshikawa 2008] Yoshikawa, M.; Shinomiya, T.; Takayasu, N.; Tsukamoto, H.; Kawaguchi, M.; Kobayashi, H.; Oka, T.; Hashimoto, A. Long-term treatment with morphine increases the D-serine content in the rat brain by regulating the mRNA and protein expressions of serine racemase and D-amino acid oxidase (2008), J. Pharmacol. Sci., 107, 270-276.
[Madeira 2008] Madeira, C.; Freitas, M.E.; Vargas-Lopes, C.; Wolosker, H.; Panizzutti, R. Increased brain D-amino acid oxidase (DAAO) activity in schizophrenia (2008), Schizophr. Res., 101, 76-83.
[Mora 2009] Mora, M.F.; Giacomelli, C.E.; Garcia, C.D. Interaction of D-amino acid oxidase with carbon nanotubes: implications in the design of biosensors (2009), Anal. Chem., 81, 1016-1022.
[Williams 2009] Williams, M. Commentary: genome-based CNS drug discovery: D-amino acid oxidase (DAAO) as a novel target for antipsychotic medications: progress and challenges (2009), Biochem. Pharmacol., 78, 1360-1365.
[Khoronenkova 2008b] Khoronenkova, S.V.; Tishkov, V.I. D-amino acid oxidase: physiological role and applications (2008), Biochemistry (Moscow), 73, 1511-1518.
[Gholizadeh 2009] Gholizadeh, A.; Kohnehrouz, B.B.; Biochemistry (Moscow) 74, 137-144 (2009) Molecular cloning and expression in Escherichia coli of an active fused Zea mays L. D-amino acid oxidase
[Dib 2008] Dib, I.; Nidetzky, B. The stabilizing effects of immobilization in D-amino acid oxidase from Trigonopsis variabilis (2008), BMC Biotechnol., 8, 72.
[Nguyen 2009] Nguyen, L.P.; Hsu, E.L.; Chowdhury, G.; Dostalek, M.; Guengerich, F.P.; Bradfield, C.A. D-amino acid oxidase generates agonists of the aryl hydrocarbon receptor from D-tryptophan (2009), Chem. Res. Toxicol., 22, 1897-1904.
[Rosini 2009] Rosini, E.; Pollegioni, L.; Ghisla, S.; Orru, R.; Molla, G. Optimization of D-amino acid oxidase for low substrate concentrations - towards a cancer enzyme therapy (2009), FEBS J., 276, 4921-4932.
[Ono 2009] Ono, K.; Shishido, Y.; Park, H.K.; Kawazoe, T.; Iwana, S.; Chung, S.P.; Abou El-Magd, R.M.; Yorita, K.; Okano, M.; Watanabe, T.; Sano, N.; Bando, Y.; Arima, K.; Sakai, T.; Fukui, K. Potential pathophysiological role of D-amino acid oxidase in schizophrenia: immunohistochemical and in situ hybridization study of the expression in human and rat brain (2009), J. Neural Transm., 116, 1335-1347.
[Habl 2009] Habl, G.; Zink, M.; Petroianu, G.; Bauer, M.; Schneider-Axmann, T.; von Wilmsdorff, M.; Falkai, P.; Henn, F.A.; Schmitt, A. Increased D-amino acid oxidase expression in the bilateral hippocampal CA4 of schizophrenic patients: a post-mortem study (2009), J. Neural Transm., 116, 1657-1665.
[Zhao 2009a] Zhao, W.J.; Gao, Z.Y.; Wei, H.; Nie, H.Z.; Zhao, Q.; Zhou, X.J.; Wang, Y.X. Spinal D-amino acid oxidase contributes to neuropathic pain in rats (2009), J. Pharmacol. Exp. Ther., 332, 248-254.
[Abou El-Magd 2009] Abou El-Magd, R.; Park, H.; Kawazoe, T.; Iwana, S.; Ono, K.; Chung, S.; Miyano, M.; Yorita, K.; Sakai, T.; Fukui, K.; J. Psychopharmacol. (Oxford) 2009, 1-13 (2009) The effect of risperidone on D-amino acid oxidase activity as a hypothesis for a novel mechanism of action in the treatment of schizophrenia
[Tojo 2009] Tojo, Y.; Hamase, K.; Konno, R.; Koyanagi, S.; Ohdo, S.; Zaitsu, K. Simple and rapid genotyping of D-amino acid oxidase gene recognizing a crucial variant in the ddY strain using microchip electrophoresis (2009), J. Sep. Sci., 32, 430-436.
[Verrall 2009] Verrall, L.; Burnet, P.W.; Betts, J.F.; Harrison, P.J. The neurobiology of D-amino acid oxidase and its involvement in schizophrenia (2009), Mol. Psychiatry, 15, 122-137.
[Wirgenes 2009] Wirgenes, K.V.; Djurovic, S.; Agartz, I.; Jonsson, E.G.; Werge, T.; Melle, I.; Andreassen, O.A. Dysbindin and D-amino-acid-oxidase gene polymorphisms associated with positive and negative symptoms in schizophrenia (2009), Neuropsychobiology, 60, 31-36.
[Romano 2009] Romano, D.; Molla, G.; Pollegioni, L.; Marinelli, F. Optimization of human D-amino acid oxidase expression in Escherichia coli (2009), Protein Expr. Purif., 68, 72-78.
[Caldinelli 2009] Caldinelli, L.; Molla, G.; Sacchi, S.; Pilone, M.S.; Pollegioni, L. Relevance of weak flavin binding in human D-amino acid oxidase (2009), Protein Sci., 18, 801-810.
[Mueller 2010] Mueller, M.; Kratzer, R.; Schiller, M.; Slavica, A.; Rechberger, G.; Kollroser, M.; Nidetzky, B. The role of Cys108 in Trigonopsis variabilis D-amino acid oxidase examined through chemical oxidation studies and point mutations C108S and C108D (2010), Biochim. Biophys. Acta, 1804, 1483-1491.
[Katane 2010a] Katane, M.; Saitoh, Y.; Hanai, T.; Sekine, M.; Furuchi, T.; Koyama, N.; Nakagome, I.; Tomoda, H.; Hirono, S.; Homma, H. Thiolactomycin inhibits D-aspartate oxidase: a novel approach to probing the active site environment (2010), Biochimie, 92, 1371-1378.
[Zain 2010] Zain, Z.M.; ONeill, R.D.; Lowry, J.P.; Pierce, K.W.; Tricklebank, M.; Dewa, A.; Ab Ghani, S. Development of an implantable D-serine biosensor for in vivo monitoring using mammalian D-amino acid oxidase on a poly (o-phenylenediamine) and Nafion-modified platinum-iridium disk electrode (2010), Biosens. Bioelectron., 25, 1454-1459.
[Katane 2010b] Katane, M.; Saitoh, Y.; Seida, Y.; Sekine, M.; Furuchi, T.; Homma, H.; Chem. Biodivers. 7, 1424-1434 (2010) Comparative characterization of three D-aspartate oxidases and one D-amino acid oxidase from Caenorhabditis elegans
[Konno 2010] Konno, R.; Hamase, K.; Maruyama, R.; Zaitsu, K. Mutant mice and rats lacking D-amino acid oxidase (2010), Chem. Biodivers., 7, 1450-1458.
[Chung 2010] Chung, S.P.; Sogabe, K.; Park, H.K.; Song, Y.; Ono, K.; Abou El-Magd, R.M.; Shishido, Y.; Yorita, K.; Sakai, T.; Fukui, K. Potential cytotoxic effect of hydroxypyruvate produced from D-serine by astroglial D-amino acid oxidase (2010), J. Biochem., 148, 743-753.
[Saam 2010] Saam, J.; Rosini, E.; Molla, G.; Schulten, K.; Pollegioni, L.; Ghisla, S. O2 reactivity of flavoproteins: dynamic access of dioxygen to the active site and role of a H+ relay system in D-amino acid oxidase (2010), J. Biol. Chem., 285, 24439-24446.
[Wong 2010] Wong, K.S.; Fong, W.P.; Tsang, P.W. A single Phe54Tyr substitution improves the catalytic activity and thermostability of Trigonopsis variabilis D-amino acid oxidase (2010), New Biotechnol., 27, 78-84.
[Caldinelli 2010] Caldinelli, L.; Molla, G.; Bracci, L.; Lelli, B.; Pileri, S.; Cappelletti, P.; Sacchi, S.; Pollegioni, L. Effect of ligand binding on human D-amino acid oxidase: implications for the development of new drugs for schizophrenia treatment (2010), Protein Sci., 19, 1500-1512.
[Sacchi 2012] Sacchi, S.; Caldinelli, L.; Cappelletti, P.; Pollegioni, L.; Molla, G. Structure-function relationships in human D-amino acid oxidase (2012), Amino Acids, 43, 1833-1850.
[Komarova 2012] Komarova, N.V.; Golubev, I.V.; Khoronenkova, S.V.; Chubar, T.A.; Tishkov, V.I.; Biochemistry 77, 1181-1189 (2012) Engineering of substrate specificity of D-amino acid oxidase from the yeast Trigonopsis variabilis: directed mutagenesis of Phe258 residue
[Raje 2013] Raje, M.; Hin, N.; Duvall, B.; Ferraris, D.V.; Berry, J.F.; Thomas, A.G.; Alt, J.; Rojas, C.; Slusher, B.S.; Tsukamoto, T. Synthesis of kojic acid derivatives as secondary binding site probes of D-amino acid oxidase (2013), Bioorg. Med. Chem. Lett., 23, 3910-3913.
[Soma 2013] Soma, H.; Furuya, R.; Kaneko, R.; Tsukamoto, A.; Sirasu, K.; Tanigawa, M.; Nagata, Y. D-Amino acid oxidase and presence of D-proline in Xenopus laevis (2013), Comp. Biochem. Physiol. B, 166, 165-171.
[Kopf 2011] Kopf, J.; Hormigo, D.; Garcia, J.L.; Acebal, C.; de la Mata, I.; Arroyo, M. Inhibition of recombinant d-amino acid oxidase from Trigonopsis variabilis by salts (2011), Enzyme Res., 2011, 158541.
[Frattini 2011] Frattini, L.F.; Piubelli, L.; Sacchi, S.; Molla, G.; Pollegioni, L. Is rat an appropriate animal model to study the involvement of D-serine catabolism in schizophrenia? Insights from characterization of D-amino acid oxidase (2011), FEBS J., 278, 4362-4373.
[Hondo 2013] Hondo, T.; Warizaya, M.; Niimi, T.; Namatame, I.; Yamaguchi, T.; Nakanishi, K.; Hamajima, T.; Harada, K.; Sakashita, H.; Matsumoto, Y.; Orita, M.; Takeuchi, M. 4-Hydroxypyridazin-3(2H)-one derivatives as novel D-amino acid oxidase inhibitors (2013), J. Med. Chem., 56, 3582-3592.
[Gisby 2012] Gisby, M.F.; Mudd, E.A.; Day, A.; Plant Physiol. 160, 2219-2226 (2012) Growth of transplastomic cells expressing D-amino acid oxidase in chloroplasts is tolerant to D-alanine and inhibited by D-valine
[Hou 2013] Hou, J.; Liu, Y.; Li, Q.; Yang, J. High activity expression of D-amino acid oxidase in Escherichia coli by the protein expression rate optimization (2013), Protein Expr. Purif., 88, 120-126.
[Pollegioni 2011] Pollegioni, L.; Molla, G. New biotech applications from evolved D-amino acid oxidases (2011), Trends Biotechnol., 29, 276-283.
[Ou 2015] Ou, Q.; Liu, Y.; Deng, J.; Chen, G.; Yang, Y.; Shen, P.; Wu, B.; Jiang, C. A novel D-amino acid oxidase from a contaminated agricultural soil metagenome and its characterization (2015), Antonie van Leeuwenhoek, 107, 1615-1623 .
[Takahashi 2014] Takahashi, S.; Furukawara, M.; Omae, K.; Tadokoro, N.; Saito, Y.; Abe, K.; Kera, Y. A highly stable d-amino acid oxidase of the thermophilic bacterium Rubrobacter xylanophilus (2014), Appl. Environ. Microbiol., 80, 7219-7229 .
[Hin 2016] Hin, N.; Duvall, B.; Berry, J.F.; Ferraris, D.V.; Rais, R.; Alt, J.; Rojas, C.; Slusher, B.S.; Tsukamoto, T. D-Amino acid oxidase inhibitors based on the 5-hydroxy-1,2,4-triazin-6(1H)-one scaffold (2016), Bioorg. Med. Chem. Lett., 26, 2088-2091 .
[Sasabe 2014] Sasabe, J.; Suzuki, M.; Imanishi, N.; Aiso, S. Activity of D-amino acid oxidase is widespread in the human central nervous system (2014), Front. Synaptic Neurosci., 6, 14 .
[Hopkins 2013] Hopkins, S.C.; Heffernan, M.L.; Saraswat, L.D.; Bowen, C.A.; Melnick, L.; Hardy, L.W.; Orsini, M.A.; Allen, M.S.; Koch, P.; Spear, K.L.; Foglesong, R.J.; Soukri, M.; Chytil, M.; Fang, Q.K.; Jones, S.W.; Varney, M.A.; Panatier, A.; Oliet, S.H.; Pollegioni, L.; Piubelli, L.; Molla, G.; Nardini, M.; Large, T.H. Structural, kinetic, and pharmacodynamic mechanisms of D-amino acid oxidase inhibition by small molecules (2013), J. Med. Chem., 56, 3710-3724 .
[Hin 2015] Hin, N.; Duvall, B.; Ferraris, D.; Alt, J.; Thomas, A.G.; Rais, R.; Rojas, C.; Wu, Y.; Wozniak, K.M.; Slusher, B.S.; Tsukamoto, T. 6-Hydroxy-1,2,4-triazine-3,5(2H,4H)-dione derivatives as novel D-amino acid oxidase inhibitors (2015), J. Med. Chem., 58, 7258-7272 .
[Liu 2017] Liu, Q.; Chen, L.; Zhang, Z.; Du, B.; Xiao, Y.; Yang, K.; Gong, L.; Wu, L.; Li, X.; He, Y. pH-Dependent enantioselectivity of D-amino acid oxidase in aqueous solution (2017), Sci. Rep., 7, 2994 .
[Murtas 2017] Murtas, G.; Sacchi, S.; Valentino, M.; Pollegioni, L. Biochemical properties of human D-amino acid oxidase (2017), Front. Mol. Biosci., 4, 88 .
[Rachadech 2020] Rachadech, W.; Kato, Y.; Abou El-Magd, R.M.; Shishido, Y.; Kim, S.H.; Sogabe, H.; Maita, N.; Yorita, K.; Fukui, K. P219L substitution in human D-amino acid oxidase impacts the ligand binding and catalytic efficiency (2020), J. Biochem., 168, 557-567 .
[Shimekake 2019] Shimekake, Y.; Furuichi, T.; Abe, K.; Kera, Y.; Takahashi, S. A novel thermostable D-amino acid oxidase of the thermophilic fungus Rasamsonia emersonii strain YA (2019), Sci. Rep., 9, 11948 .